SURF4 (surfeit 4)
Signalling relations curated in SPIKE. Organism: Homo sapiens.

Interacts with: NEK6 (Y2H) [PMID 17145710]; PTP4A3 (Y2H) [PMID 17145710]; DEGS1 (Y2H) [PMID 17145710, 17353931]; RAB5IF (Y2H) [PMID 17145710, 17353931]; SIAH1 (IP) [PMID 16713569]; SERINC3 (Y2H) [PMID 17145710, 17353931]; BRF2 (Y2H) [PMID 17145710]; TMBIM4 (Y2H) [PMID 17145710]